Organism: Sus scrofa
Source: miRTarBase
Content: experimentally tested microRNA to target interactions; genes are those of the organism named

Repressed targets with strong evidence (1):
- MAP3K1 (mitogen-activated protein kinase kinase kinase 1): Luciferase reporter assay, qRT-PCR, Western blot (site TTATTCCAATTTCTACTACCTCA, TTATTCCAATTTC-TACTTGGACA); PMID 26299328

microRNA: ssc-let-7g
